Biosynthetic pathway of melanin in brown and black fungi
A Developmentally Regulated Gene Cluster Involved in Conidial Pigment Biosynthesis in Aspergillus fumigatus. Huei-Fung Tsai, et al. J Bacteriol. 1999 Oct;181(20):6469-6477. PMC103784, F1

Biosynthetic pathway of melanin in brown and black fungi. The solid arrows indicate the main melanin pathway, and the dashed arrows indicate branching pathways from the melanin pathway. The hollow arrowhead indicates that the conversion requires more than one step. The reduction steps are indicated by [H] and the oxidation steps are indicated by [O]. Dehydration steps are labeled −H2O. A reduction step which can be inhibited by the fungicide tricyclazole is indicated with Tc.
